Classic and Novel Sex Hormone Binding Globulin Effects on the Cardiovascular System in Men
Classic and Novel Sex Hormone Binding Globulin Effects on the Cardiovascular System in Men. Carla Basualto-Alarcón, et al. Int J Endocrinol. 2021;2021:5527973. PMC8318754, F1

Signaling pathways activated by SHBG. The figure illustrates the action mechanism of SHBG as a hormone carrier and SHBG direct actions. (1) Free circulating androgens and estrogens that correspond to the bioavailable portion of sex hormones can cross the plasma membrane and bind intracellular sex hormone receptors, thus activating the “classic,” genomic sex hormone intracellular pathways. (2) As described in the literature, free circulating sex hormones can also bind to putative membrane receptors activating “fast, nongenomic intracellular signaling pathways.” (3) Another putative membrane receptor, for SHBG, can also activate intracellular signaling pathways, leading to fast, nongenomic effects. (4) The megalin receptor, which induce the internalization of SHBG and a retrograde pathway that affects nuclear and mitochondrial function, can also account for some SHBG-induced intracellular effects.
